Lipopolysaccharide biosynthesis in Wolinella succinogenes (strain ATCC 29543 / DSM 1740 / CCUG 13145 / JCM 31913 / LMG 7466 / NCTC 11488 / FDC 602W) (Vibrio succinogenes)

Class: Bacterial outer membrane biogenesis

Member: 2-dehydro-3-deoxyphosphooctonate aldolase, gene kdsA (WS0294), UniProt Q7MAF1, EC 2.5.1.55
  D-arabinose 5-phosphate + phosphoenolpyruvate + H2O = 3-deoxy-alpha-D-manno-2-octulosonate-8-phosphate + phosphate [RHEA:14053]
  Location: Cytoplasm
  Evidence for the pathway: by sequence model
Member: 3-deoxy-manno-octulosonate cytidylyltransferase, gene kdsB (WS1917), UniProt Q7M829, EC 2.7.7.38
  3-deoxy-alpha-D-manno-oct-2-ulosonate + CTP = CMP-3-deoxy-beta-D-manno-octulosonate + diphosphate [RHEA:23448]
  Location: Cytoplasm
  Evidence for the pathway: by sequence model
